Possible Homo sapiens genes, matched automatically to the figure's text: VASP, RHOA, RHO
Possible Mus musculus genes, matched automatically to the figure's text: Vasp, Rhoa, Rho

Caption: Biological role of NO in pathophysiological conditions. NO-mediated activation of cGMP, PKG, and VASP can cause platelet inhibition while NO-mediated induction of pro-apoptotic proteins such as PARP, AIF, cytochrome C, and cleaved caspase-3 can induce cell death. NO-mediated activation of cGMP, PKG, Rho A, and Rho kinase can alter smooth muscles relaxation. Inhibition of NAD, NADPH, and GSH by NO increases the probability of cell death. Lipid peroxidation caused by NO induces oxidative stress or damage. S-nitrosylation elicited by NO can cause neurotoxicity or neurodegeneration. NO-mediated induction of PKG and calcium signaling causes exitotoxicity and contraction effects. NO is also involved in neutrophil infiltration and endothelial dysfunctions through effects of mitochondrial respiration, through NK cell toxicity, and through activation of the GAPDH-PARP pathway and its functions.
Paper: Nitric Oxide as a Target for Phytochemicals in Anti-Neuroinflammatory Prevention Therapy. Lalita Subedi, et al. Int J Mol Sci. 2021 May;22(9):4771. PMC8124914, F2
Pathway figure: Nitric Oxide as a Target for Phytochemicals in Anti-Neuroinflammatory Prevention Therapy
